MNXR146330: Ribonucleoside-diphosphate reductase (CDP) (glutaredoxin)

Reaction: CDP (MNXM1102191) + Glutaredoxin (reduced) (MNXM741333) = dCDP (MNXM411) + Glutaredoxin (oxidized) (MNXM729075) + H2O (WATER)
Mass and charge balanced.
Compounds:
- CDP (MNXM1102191; chebi:58069), C9H12N3O11P2, charge -3, SMILES NC1=NC(=O)N([C@@H]2O[C@H](COP(=O)([O-])OP(=O)([O-])[O-])[C@@H](O)[C@H]2O)C=C1
- Glutaredoxin (reduced) (MNXM741333; biggM:grxrd), C6H9NO2S2*2, charge 0, SMILES [*]C(=O)C(CS)NC(=O)C([*])CS
- dCDP (MNXM411; chebi:58593), C9H12N3O10P2, charge -3, SMILES NC1=NC(=O)N([C@H]2C[C@H](O)[C@@H](COP(=O)([O-])OP(=O)([O-])[O-])O2)C=C1
- Glutaredoxin (oxidized) (MNXM729075; biggM:grxox), C6H7NO2S2*2, charge 0, SMILES [*]C(=O)C1CSSCC([*])C(=O)N1
- H2O (WATER; mnx:WATER), H2O, charge 0, SMILES [H]O[H]

The same reaction in each source database:
- BiGG RNDR3b (Ribonucleoside-diphosphate reductase (CDP) (glutaredoxin)): DCDP C9H12N3O10P2 + Glutaredoxin (oxidized) + H2O H2O = CDP C9H12N3O11P2 + Glutaredoxin (reduced)
